Relations of Homo sapiens DYNLL1 in PhosphoSitePlus, through Pathway Commons

DYNLL1 has its phosphorylation controlled by PAK1 [PMID 15193260, 18084006, 18650427, 19289209, 19863079, 21062069 and 2 more].